Caption: A model for TORC2 regulation of autophagy and the GAAC response. TORC2 and Ypk1 promote autophagy upon amino acid starvation in a pathway distinct from TORC1. Specifically, TORC2 and Ypk1 promote amino acid starvation-induced autophagy by negatively regulating Calmodulin (CaM)/Calcineurin, whose activity inhibits the GAAC response (Gcn2-Gcn4). Dashed line depicts potential autophagy-mediated degradation of Ypk1 protein upon nutrient limitation (see for details).
Paper: TOR complex 2-Ypk1 signaling is an essential positive regulator of the general amino acid control response and autophagy. Ariadne Vlahakis, et al. Proc Natl Acad Sci U S A. 2014 Jul 22;111(29):10586-10591. PMC4115538, F5
Pathway figure: TORC2 regulation of autophagy and the GAAC response
